Organism: Homo sapiens

Regulation collected from pathway and interaction resources:
1. E2F4 (Transcription factor E2F4) regulates transcription of [this gene product] [HTRIdb; PMID 17531812]

Intercellular roles and location: intracellular

Target: DAZ3
Identifier: Q9NR90
Protein name: Deleted in azoospermia protein 3